Regulon: CceR (GapR) regulon
Species: Roseovarius nubinhibens ISM
Database: RegPrecise 3
Biological process: Central carbohydrate metabolism
Effector: 6-phosphogluconate
Regulator family: LacI
Regulator locus tag: ISM_08560
Regulog: CceR (GapR) - Rhodobacterales
Regulator type: Transcription factor
Size: 13 genes in 8 operons
Method: comparative genomics reconstruction; positions are relative to the first gene's start codon

Regulated operons:
- cceR. Site: CACCGTTCGCGATAACATTT at -48 (score 4.6). Genes: cceR (ISM_08560): Transcriptional regulator for central carbohydrate metabolism, LacI family.
- tal. Site: GGCGGTTTGCGGCAAATTAT at -123 (score 3.6). Genes: tal (ISM_03480): Transaldolase (EC 2.2.1.2).
- pykA. Site: TGATGTTAGCGATAACGGTA at -82 (score 5.1). Genes: pykA (ISM_02615): Pyruvate kinase (EC 2.7.1.40).
- gapA. Site: GAAATTTATCGCTAACAAGG at -105 (score 4.6). Genes: gapA (ISM_10930): Gllyceraldehyde-3-phosphate dehydrogenase (EC 1.2.1.13).
- pckA. Sites: CGCTGGTTGCGCTAACGTCC at -174 (score 5.3); AATTGGTTGCGCTAACTCAG at -154 (score 4.6). Genes: pckA (ISM_13535): Phosphoenolpyruvate carboxykinase (EC 4.1.1.49).
- atpH-atpA-atpG-atpD-atpC-atpI. Site: TTACGATAGCGGTAACGCCG at -302 (score 4.6). Genes: atpH (ISM_11730): ATP synthase delta chain (EC 3.6.3.14); atpA (ISM_11735): ATP synthase alpha chain (EC 3.6.3.14); atpG (ISM_11740): ATP synthase gamma chain (EC 3.6.3.14); atpD (ISM_11745): ATP synthase beta chain (EC 3.6.3.14); atpC (ISM_11750): ATP synthase epsilon chain (EC 3.6.3.14); atpI (ISM_11755): ATP synthase protein I.
- eno. Sites: AACCGTTACCGGCATCATCG at -126 (score 4.1); TCGTGTTAGCGATAACATAT at -85 (score 5.2). Genes: eno (ISM_16480): Enolase (EC 4.2.1.11).
- fba. Site: AGGCGTTAGCGCCACCAAGA at -80 (score 4.6). Genes: fba (ISM_04665): Fructose-bisphosphate aldolase class I (EC 4.1.2.13).
